CCM2L (chromosome 20 open reading frame 160)
Signalling relations curated in SPIKE. Organism: Homo sapiens.

Interacts with: GRB2 (Y2H) [PMID 17145710]